Odc1: innate immunity interactions
Curated in InnateDB. Organism: Mus musculus.

Odc1 interacts with Tal1 (physical association; Odc1 dna). chromatin immunoprecipitation assay, hematopoietic progenitor cell, hematopoietic cell line, PMID 19346495